TMEM199 (Homo sapiens): relations recorded in Comparative Toxicogenomics Database
This database curates links between chemicals and genes. Its gene-to-gene pairs are inferred by rule, often only because both genes are linked to the same chemical, so the cited papers may not show a direct effect.

TMEM199 has its expression controlled by INS [PMID 28628672].
TMEM199 is affected by (-)-epigallocatechin 3-gallate [PMID 22079256]; 3-isobutyl-1-methyl-7H-xanthine [PMID 28628672]; 4,4'-sulfonyldiphenol [PMID 28628672, 34186270]; acrylamide [PMID 32763439]; atrazine [PMID 22378314]; bisphenol A [PMID 34186270]; dexamethasone [PMID 28628672]; diallyl trisulfide [PMID 34995734]; disodium selenite [PMID 18175754]; doxorubicin [PMID 29803840]; hydrogen peroxide [PMID 20044591]; indometacin [PMID 28628672]; potassium chromate [PMID 22079256]; testosterone [PMID 33359661]; valproic acid [PMID 23179753].